Cxcl16
Organism: Mus musculus
Protein name: C-X-C motif chemokine 16

Receptors in cell-cell communication lists:
- Cxcr6 (C-X-C chemokine receptor type 6): listed by Baccin 2020, Cain 2020, CellChatDB v2, CellTalkDB, ConnectomeDB2025, Ding 2016, LIANA mouse consensus, NicheNet v1, OmniPath ligrecextra, Skelly 2018, Yuzwa 2016; CXCL signalling; secreted signaling; KEGG: mmu04060; inferred from the human pair; stimulation; Chemokine; both ligand; curators' verdict: correct; PMID 11017100, 17363916, 11290797, 14625285, 15128749, 22633458
- Adra2a (Alpha-2A adrenergic receptor): listed by LIANA mouse consensus, NicheNet v1, OmniPath ligrecextra; predicted; PMID 32196115
- Mtnr1a (Melatonin receptor type 1A): listed by LIANA mouse consensus, NicheNet v1, OmniPath ligrecextra; predicted; PMID 32196115
- Grm7 (Metabotropic glutamate receptor 7): listed by LIANA mouse consensus, NicheNet v1; predicted
- Ackr3 (Atypical chemokine receptor 3): listed by NicheNet v1; predicted
- Adora1 (Adenosine receptor A1): listed by NicheNet v1; predicted
- Adora3 (Adenosine receptor A3): listed by NicheNet v1; predicted
- Adra2b (Alpha-2B adrenergic receptor): listed by NicheNet v1; predicted
- Adra2c (Alpha-2C adrenergic receptor): listed by NicheNet v1; predicted
- Agtr2 (Type-2 angiotensin II receptor): listed by NicheNet v1; predicted
- Aplnr (Apelin receptor): listed by NicheNet v1; predicted
- Bdkrb1 (B1 bradykinin receptor): listed by NicheNet v1; predicted
- Bdkrb2 (B2 bradykinin receptor): listed by NicheNet v1; predicted
- C3ar1 (C3a anaphylatoxin chemotactic receptor): listed by NicheNet v1; predicted
- C5ar1 (C5a anaphylatoxin chemotactic receptor 1): listed by NicheNet v1; predicted
- Casr (Extracellular calcium-sensing receptor): listed by NicheNet v1; predicted
- Ccr1 (C-C chemokine receptor type 1): listed by NicheNet v1; predicted
- Ccr10 (C-C chemokine receptor type 10): listed by NicheNet v1; predicted
- Ccr2 (C-C chemokine receptor type 2): listed by NicheNet v1; predicted
- Ccr3 (Probable C-C chemokine receptor type 3): listed by NicheNet v1; predicted
- Ccr4 (C-C chemokine receptor type 4): listed by NicheNet v1; predicted
- Ccr5 (C-C chemokine receptor type 5): listed by NicheNet v1; predicted
- Ccr6 (C-C chemokine receptor type 6): listed by NicheNet v1; predicted
- Ccr7 (C-C chemokine receptor type 7): listed by NicheNet v1; predicted
- Ccr8 (C-C chemokine receptor type 8): listed by NicheNet v1; predicted
- Ccr9 (C-C chemokine receptor type 9): listed by NicheNet v1; predicted
- Chrm2 (Muscarinic acetylcholine receptor M2): listed by NicheNet v1; predicted
- Chrm4 (Muscarinic acetylcholine receptor M4): listed by NicheNet v1; predicted
- Cnr1 (Cannabinoid receptor 1): listed by NicheNet v1; predicted
- Cnr2 (Cannabinoid receptor 2): listed by NicheNet v1; predicted
- Cxcr1 (C-X-C chemokine receptor type 1): listed by NicheNet v1; predicted
- Cxcr2 (C-X-C chemokine receptor type 2): listed by NicheNet v1; predicted
- Cxcr3 (C-X-C chemokine receptor type 3): listed by NicheNet v1; predicted
- Cxcr4 (C-X-C chemokine receptor type 4): listed by NicheNet v1; predicted
- Cxcr5 (C-X-C chemokine receptor type 5): listed by NicheNet v1; predicted
- Drd2 (Dopamine receptor D2): listed by NicheNet v1; predicted
- Drd3 (Dopamine receptor D3): listed by NicheNet v1; predicted
- Drd4 (Dopamine receptor D4): listed by NicheNet v1; predicted
- Fpr1 (N-formyl peptide receptor 1): listed by NicheNet v1; predicted
- Fpr2 (Formyl peptide receptor 2): listed by NicheNet v1; predicted
- G5E8D5: listed by OmniPath ligrecextra; PMID 32196115
- Gabbr1 (Gamma-aminobutyric acid type B receptor subunit 1): listed by NicheNet v1; predicted
- Gabbr2 (Gamma-aminobutyric acid type B receptor subunit 2): listed by NicheNet v1; predicted
- Galr1 (Galanin receptor type 1): listed by NicheNet v1; predicted
- Galr2 (Galanin receptor type 2): listed by NicheNet v1; predicted
- Galr3 (Galanin receptor type 3): listed by NicheNet v1; predicted
- Gper1 (G protein-coupled estrogen receptor 1): listed by NicheNet v1; predicted
- Gpr17 (Uracil nucleotide/cysteinyl leukotriene receptor): listed by NicheNet v1; predicted
- Gpr18 (N-arachidonyl glycine receptor): listed by NicheNet v1; predicted
- Gpr55 (G protein-coupled receptor 55): listed by NicheNet v1; predicted
- Grm2 (Metabotropic glutamate receptor 2): listed by NicheNet v1; predicted
- Grm3 (Metabotropic glutamate receptor 3): listed by NicheNet v1; predicted
- Grm4 (Metabotropic glutamate receptor 4): listed by NicheNet v1; predicted
- Grm6 (Metabotropic glutamate receptor 6): listed by NicheNet v1; predicted
- Grm8 (Metabotropic glutamate receptor 8): listed by NicheNet v1; predicted
- Hcar1 (Hydroxycarboxylic acid receptor 1): listed by NicheNet v1; predicted
- Hcar2 (Hydroxycarboxylic acid receptor 2): listed by NicheNet v1; predicted
- Hrh3 (Histamine H3 receptor): listed by NicheNet v1; predicted
- Hrh4 (Histamine H4 receptor): listed by NicheNet v1; predicted
- Htr1a (5-hydroxytryptamine receptor 1A): listed by NicheNet v1; predicted
- Htr1b (5-hydroxytryptamine receptor 1B): listed by NicheNet v1; predicted
- Htr1d (5-hydroxytryptamine receptor 1D): listed by NicheNet v1; predicted
- Htr1f (5-hydroxytryptamine receptor 1F): listed by NicheNet v1; predicted
- Htr5a (5-hydroxytryptamine receptor 5A): listed by NicheNet v1; predicted
- Lpar1 (Lysophosphatidic acid receptor 1): listed by NicheNet v1; predicted
- Lpar2 (Lysophosphatidic acid receptor 2): listed by NicheNet v1; predicted
- Lpar3 (Lysophosphatidic acid receptor 3): listed by NicheNet v1; predicted
- Lpar5 (Lysophosphatidic acid receptor 5): listed by NicheNet v1; predicted
- Mchr1 (Melanin-concentrating hormone receptor 1): listed by NicheNet v1; predicted
- Mtnr1b (Melatonin receptor type 1B): listed by NicheNet v1; predicted
- Nmur1 (Neuromedin-U receptor 1): listed by NicheNet v1; predicted
- Nmur2 (Neuromedin-U receptor 2): listed by NicheNet v1; predicted
- Npbwr1 (Neuropeptides B/W receptor type 1): listed by NicheNet v1; predicted
- Npy1r (Neuropeptide Y receptor type 1): listed by NicheNet v1; predicted
- Npy2r (Neuropeptide Y receptor type 2): listed by NicheNet v1; predicted
- Npy4r (Neuropeptide Y receptor type 4): listed by NicheNet v1; predicted
- Npy5r (Neuropeptide Y receptor type 5): listed by NicheNet v1; predicted
- Oprd1 (Delta-type opioid receptor): listed by NicheNet v1; predicted
- Oprk1 (Kappa-type opioid receptor): listed by NicheNet v1; predicted
- Oprl1 (Nociceptin receptor): listed by NicheNet v1; predicted
- Oprm1 (Mu-type opioid receptor): listed by NicheNet v1; predicted
- Oxgr1 (2-oxoglutarate receptor 1): listed by NicheNet v1; predicted
- P2ry12 (P2Y purinoceptor 12): listed by NicheNet v1; predicted
- P2ry13 (P2Y purinoceptor 13): listed by NicheNet v1; predicted
- P2ry14 (P2Y purinoceptor 14): listed by NicheNet v1; predicted
- P2ry4 (P2Y purinoceptor 4): listed by NicheNet v1; predicted
- Ptgdr2 (Prostaglandin D2 receptor 2): listed by NicheNet v1; predicted
- Ptger3 (Prostaglandin E2 receptor EP3 subtype): listed by NicheNet v1; predicted
- Rxfp3 (Relaxin-3 receptor 1): listed by NicheNet v1; predicted
- Rxfp4 (Relaxin-3 receptor 2): listed by NicheNet v1; predicted
- S1pr1 (Sphingosine 1-phosphate receptor 1): listed by NicheNet v1; predicted
- S1pr2 (Sphingosine 1-phosphate receptor 2): listed by NicheNet v1; predicted
- S1pr3 (Sphingosine 1-phosphate receptor 3): listed by NicheNet v1; predicted
- S1pr4 (Sphingosine 1-phosphate receptor 4): listed by NicheNet v1; predicted
- S1pr5 (Sphingosine 1-phosphate receptor 5): listed by NicheNet v1; predicted
- Sstr1 (Somatostatin receptor type 1): listed by NicheNet v1; predicted
- Sstr2 (Somatostatin receptor type 2): listed by NicheNet v1; predicted
- Sstr3 (Somatostatin receptor type 3): listed by NicheNet v1; predicted
- Sstr4 (Somatostatin receptor type 4): listed by NicheNet v1; predicted
- Sstr5 (Somatostatin receptor type 5): listed by NicheNet v1; predicted
- Sucnr1 (Succinate receptor 1): listed by NicheNet v1; predicted
- Tas2r108: listed by NicheNet v1; predicted
- Tas2r114 (Taste receptor type 2 member 114): listed by NicheNet v1; predicted
- Tas2r118: listed by NicheNet v1; predicted
- Tas2r119 (Taste receptor type 2 member 119): listed by NicheNet v1; predicted
- Tas2r120 (Taste receptor type 2 member 120): listed by NicheNet v1; predicted
- Tas2r121: listed by NicheNet v1; predicted
- Tas2r126: listed by NicheNet v1; predicted
- Tas2r130: listed by NicheNet v1; predicted
- Tas2r135 (Taste receptor type 2 member 135): listed by NicheNet v1; predicted
- Tas2r136 (Taste receptor type 2 member 136): listed by NicheNet v1; predicted
- Tas2r137: listed by NicheNet v1; predicted
- Tas2r138: listed by NicheNet v1; predicted
- Tas2r139: listed by NicheNet v1; predicted
- Tas2r140 (Taste receptor type 2 member 140): listed by NicheNet v1; predicted
- Tas2r144: listed by NicheNet v1; predicted